MNXR149379: R05853

Reaction: 15alpha-stemmadenine (MNXM4829) = (-)-tabersonine (MNXM728250) + H2O (WATER)
Mass and charge balanced.

The same reaction in each source database:
- ModelSEED rxn04084: Stemmadenine = H2O + Tabersonine
- ModelSEED rxn06985 (R05853): Stemmadenine = H2O + Tabersonine
